EC 1.1.1.36, acetoacetyl-CoA reductase (SABIO-RK enzyme)
Other names: (R)-3-hydroxyacyl-CoA:NADP+ oxidoreductase; acetoacetyl coenzyme A reductase; hydroxyacyl coenzyme-A dehydrogenase; NADP-linked acetoacetyl CoA reductase; NADPH:acetoacetyl-CoA reductase; D(-)-beta-hydroxybutyryl CoA-NADP oxidoreductase; short chain beta-ketoacetyl(acetoacetyl)-CoA reductase; beta-ketoacyl-CoA reductase; D-3-hydroxyacyl-CoA reductase; (R)-3-hydroxyacyl-CoA dehydrogenase
Class: Oxidoreductases > Acting on the CH-OH group of donors > With NAD(+) or NADP(+) as acceptor

Reactions measured:
- NADP+ + (3R)-3-Hydroxyacyl-CoA <-> H+ + NADPH + 3-Oxoacyl-CoA
- NADP+ + (R)-3-Hydroxybutanoyl-CoA <-> H+ + NADPH + Acetoacetyl-CoA
- H+ + NADPH + 3-Oxooctanoyl-CoA <-> NADP+ + (R)-3-Hydroxyoctanoyl-CoA